Cytoplasmic recognition of HAdV DNA occurs through cGAS sensing
Immunological pathogenesis and treatment progress of adenovirus pneumonia in children. Yaowen Liang, et al. Ital J Pediatr. 2025;51(NA). PMC11715079, F1

Cytoplasmic recognition of HAdV DNA occurs through cGAS sensing. cGAS senses DNA and synthesizes cGAMP. Thereafter, cGAMP binds to the adaptor protein STING, triggering the activation of TBK1 and IRF3, initiating the production of type I IFN, specifically IFN-β. The TLR/MyD88 signaling pathway activation occurs during HAdV infection and regulates NF-κB and MAPK kinetics. Created by http://www.Biorender.com

Candidate Homo sapiens genes, from OCR of the figure and alias matching: PDC, TLR9, CGAS, TBK1, IRF3, MYD88
